Foxb1 (MGI:MGI:1927549)
GO-CAM causal activity model. Organism: Mus musculus.

Annotated activities:
- Foxb1 has sequence-specific DNA binding; occurs in liver [direct assay: PMID 8306889]
Other statements:
- Foxb1 (located in nucleus (part of liver)) [direct assay: PMID 8306889]